MNXR205725: reaction in the MetaNetX namespace

Reaction: Alpha-Tubulin + H(+) + ADP + phosphate = Detyrosinated-Alpha-Tubulin + ATP + L-tyrosine
Mass and charge balanced.
Compounds:
- Alpha-Tubulin (MNXM1563750; vmhM:M01317), C13H15N3O5*2, charge 0, SMILES [*][C@H](N)C(=O)N[C@@H]([*])C(=O)N[C@@H](CC1=CC=C(O)C=C1)C(=O)O
- H(+) (MNXM1; mnx:PROTON), H, charge 1, SMILES [H+]
- ADP (MNXM40333; chebi:456216), C10H12N5O10P2, charge -3, SMILES NC1=NC=NC2=C1N=CN2[C@@H]1O[C@H](COP(=O)([O-])OP(=O)([O-])[O-])[C@@H](O)[C@H]1O
- phosphate (MNXM9; chebi:43474), HO4P, charge -2, SMILES [H]OP(=O)([O-])[O-]
- Detyrosinated-Alpha-Tubulin (MNXM1563753; vmhM:M01676), C4H6N2O3*2, charge 0, SMILES [*][C@H](N)C(=O)N[C@@H]([*])C(=O)O
- ATP (MNXM3; chebi:30616), C10H12N5O13P3, charge -4, SMILES NC1=NC=NC2=C1N=CN2[C@@H]1O[C@H](COP(=O)([O-])OP(=O)([O-])OP(=O)([O-])[O-])[C@@H](O)[C@H]1O
- L-tyrosine (MNXM76; chebi:58315), C9H11NO3, charge 0, SMILES [NH3+][C@@H](CC1=CC=C(O)C=C1)C(=O)[O-]

The same reaction in each source database:
- VMH HMR_9505: ATP + L-tyrosine + Detyrosinated-Alpha-Tubulin => h + ADP + hydrogenphosphate + Alpha-Tubulin
